AT4G19860, calcium-independent phospholipase A (Arabidopsis thaliana)

Lipid-related gene in the LIPID MAPS Proteome Database (LMP010528). Gene ID 827730. UniProt Q71N54.

Synonyms: T16H5.220; T16H5_220
Alternate names: calcium-independent phospholipase A
EC Number: 2.3.1.-
Similarity: Belongs to the AB hydrolase superfamily. Lipase family. {ECO:0000305}.
BioCyc pathways: phosphatidylcholine acyl editing; phospholipases
GO function: O-acyltransferase activity (IEA); phospholipase activity (IDA)
GO process: phospholipid catabolic process (IDA)
GO component: cytosol (IDA)
Domains: Alpha/Beta hydrolase fold; Lecithin:cholesterol/phospholipid:diacylglycerol acyltransferase